Amino acid catabolism caused by ARG1 and IDO triggers a shortage of l-arginine and tryptophan, disturbing the homeostasis of host tissues
Increased immunosuppression impairs tissue homeostasis with aging and age-related diseases. Antero Salminen. J Mol Med (Berl). 2021;99(1):1-20. PMC7782450, F3

Amino acid catabolism caused by ARG1 and IDO triggers a shortage of l-arginine and tryptophan, disturbing the homeostasis of host tissues. IDO activates the kynurenine pathway which produces several toxic metabolites. GCN2/eIF2α/ATF4 signaling inhibits protein synthesis and activates the integrated stress response. ARG1, arginase 1; ATF4, activating transcription factor 4; eIF2α, eukaryotic translation initiation factor 2α; GCN2, general control non-depressible 2; IDO, indoleamine 2,3-dioxygenase; mTOR, mechanistic target of rapamycin

Possible Homo sapiens genes, matched automatically to the figure's text: ARG1, EIF2A, MTOR, ATF4
